spiraeoside
organism not stated, Comparative Toxicogenomics Database, MeSH C080613

Spiraeoside results in decreased activity of protein:
- ACE, CYP19A1, GUSB, MAOB (PMID 34116102)

Interactions in context:
- spiraeoside inhibits the reaction [Tetrachlorodibenzodioxin results in increased activity of AHR protein] (PMID 14646185)
- spiraeoside analog inhibits the reaction [Pam(3)CSK(4) peptide results in increased activity of TLR2 protein] (PMID 25294874)
- spiraeoside analog inhibits the reaction [Lipopolysaccharides results in increased activity of TLR4 protein] (PMID 25294874)

Effects on cell and tissue processes:
- spiraeoside results in decreased linoleate 13S-lipoxygenase activity, in Erythrocytes, Cell Membrane (PMID 34116102)
